Reaction: L-valine [side 1] + Na(+) [side 1] + L-tryptophan [side 2] = L-valine [side 2] + Na(+) [side 2] + L-tryptophan [side 1]
Mass and charge balanced. Transport between compartments.
Compounds:
- L-valine (MNXM199; chebi:57762), C5H11NO2, charge 0, SMILES CC(C)[C@H]([NH3+])C(=O)[O-]
- Na(+) (MNXM27; chebi:29101), Na, charge 1, SMILES [Na+]
- L-tryptophan (MNXM741553; chebi:57912), C11H12N2O2, charge 0, SMILES [NH3+][C@@H](CC1=CNC2=C1C=CC=C2)C(=O)[O-]

The same reaction in each source database:
- BiGG: Sodium [cytosol] + L-Valine [cytosol] + L-Tryptophan [extracellular] = L-Tryptophan [cytosol] + Sodium [extracellular] + L-Valine [extracellular]
- VMH: Sodium [extracellular] + L-tryptophan [cytosol] + L-valine [extracellular] => Sodium [cytosol] + L-tryptophan [extracellular] + L-valine [cytosol]

Names: Y+LAT2 Utilized transport

Source identifiers: BiGG r1857, VMH r1857
MetaNetX MNXR105774
